Curated chemical-gene interactions, Comparative Toxicogenomics Database
Organism: Rattus norvegicus

Interactions in context:
- Atorvastatin inhibits the reaction [[Dietary Fats co-treated with the compound] results in increased expression of IL1B protein] (PMID 38213245)
- [Dietary Fats co-treated with the compound] results in increased expression of IL1B protein (PMID 38213245)
- Taohong Siwu decoction II inhibits the reaction [[Dietary Fats co-treated with the compound] results in increased expression of IL1B protein] (PMID 38213245)
- Atorvastatin inhibits the reaction [[Dietary Fats co-treated with the compound] results in increased expression of IL6 protein] (PMID 38213245)
- [Dietary Fats co-treated with the compound] results in increased expression of IL6 protein (PMID 38213245)
- Taohong Siwu decoction II inhibits the reaction [[Dietary Fats co-treated with the compound] results in increased expression of IL6 protein] (PMID 38213245)
- Atorvastatin inhibits the reaction [[Dietary Fats co-treated with the compound] results in increased expression of MYD88 mRNA] (PMID 38213245)
- Atorvastatin inhibits the reaction [[Dietary Fats co-treated with the compound] results in increased expression of MYD88 protein] (PMID 38213245)
- [Dietary Fats co-treated with the compound] results in increased expression of MYD88 mRNA (PMID 38213245)
- [Dietary Fats co-treated with the compound] results in increased expression of MYD88 protein (PMID 38213245)
- Taohong Siwu decoction II inhibits the reaction [[Dietary Fats co-treated with the compound] results in increased expression of MYD88 mRNA] (PMID 38213245)
- Taohong Siwu decoction II inhibits the reaction [[Dietary Fats co-treated with the compound] results in increased expression of MYD88 protein] (PMID 38213245)
- Atorvastatin inhibits the reaction [[Dietary Fats co-treated with the compound] results in increased expression of RELA mRNA] (PMID 38213245)
- Atorvastatin inhibits the reaction [[Dietary Fats co-treated with the compound] results in increased expression of RELA protein] (PMID 38213245)
- [Dietary Fats co-treated with the compound] results in increased expression of RELA mRNA (PMID 38213245)
- [Dietary Fats co-treated with the compound] results in increased expression of RELA protein (PMID 38213245)
- Taohong Siwu decoction II inhibits the reaction [[Dietary Fats co-treated with the compound] results in increased expression of RELA mRNA] (PMID 38213245)
- Taohong Siwu decoction II inhibits the reaction [[Dietary Fats co-treated with the compound] results in increased expression of RELA protein] (PMID 38213245)
- Atorvastatin inhibits the reaction [[Dietary Fats co-treated with the compound] results in increased expression of TLR4 mRNA] (PMID 38213245)
- Atorvastatin inhibits the reaction [[Dietary Fats co-treated with the compound] results in increased expression of TLR4 protein] (PMID 38213245)
- [Dietary Fats co-treated with the compound] results in increased expression of TLR4 mRNA (PMID 38213245)
- [Dietary Fats co-treated with the compound] results in increased expression of TLR4 protein (PMID 38213245)
- Taohong Siwu decoction II inhibits the reaction [[Dietary Fats co-treated with the compound] results in increased expression of TLR4 mRNA] (PMID 38213245)
- Taohong Siwu decoction II inhibits the reaction [[Dietary Fats co-treated with the compound] results in increased expression of TLR4 protein] (PMID 38213245)
- Atorvastatin inhibits the reaction [[Dietary Fats co-treated with the compound] results in increased expression of TNF protein] (PMID 38213245)
- [Dietary Fats co-treated with the compound] results in increased expression of TNF protein (PMID 38213245)
- Taohong Siwu decoction II inhibits the reaction [[Dietary Fats co-treated with the compound] results in increased expression of TNF protein] (PMID 38213245)

Effects on cell and tissue processes:
- Atorvastatin inhibits the reaction [[Dietary Fats co-treated with the compound] affects regulation of lipid metabolic process], in Blood, Serum (PMID 38213245)
- [Dietary Fats co-treated with the compound] affects regulation of lipid metabolic process, in Aorta, Abdominal (PMID 38213245)
- Taohong Siwu decoction II inhibits the reaction [[Dietary Fats co-treated with the compound] affects regulation of lipid metabolic process], in Blood, Serum (PMID 38213245)

Compound: Ergocalciferols (MeSH D004872)
